A compound

[Properties]
Formula: C19H37N5O6
Exact mass: 431.2744
Mol weight: 431.527

The compound described above: Istamycin C1
KEGG compound C17996

[Cross-references]
PubChem: 96024216
ChEBI: 81447
NIKKAJI: J122.680K
